MNXR113496: alcohol dehydrogenase [NAD(P)+]

Reaction: NADH + H(+) + (S)-(-)-citronellal = (S)-(-)-citronellol + NAD(+)
Mass and charge balanced.
Compounds:
- NADH (MNXM10; chebi:57945), C21H27N7O14P2, charge -2, SMILES NC(=O)C1=CN([C@@H]2O[C@H](COP(=O)([O-])OP(=O)([O-])OC[C@H]3O[C@@H](N4C=NC5=C4N=CN=C5N)[C@H](O)[C@@H]3O)[C@@H](O)[C@H]2O)C=CC1
- H(+) (MNXM1; mnx:PROTON), H, charge 1, SMILES [H+]
- (S)-(-)-citronellal (MNXM6560; chebi:368), C10H18O, charge 0, SMILES CC(C)=CCC[C@H](C)CC=O
- (S)-(-)-citronellol (MNXM1370709; chebi:88), C10H20O, charge 0, SMILES CC(C)=CCC[C@H](C)CCO
- NAD(+) (MNXM8; chebi:57540), C21H26N7O14P2, charge -1, SMILES NC(=O)C1=CC=C[N+]([C@@H]2O[C@H](COP(=O)([O-])OP(=O)([O-])OC[C@H]3O[C@@H](N4C=NC5=C4N=CN=C5N)[C@H](O)[C@@H]3O)[C@@H](O)[C@H]2O)=C1
EC numbers: 1.1.1.-; 1.1.1.71 (alcohol dehydrogenase [NAD(P)(+)])

The same reaction in each source database:
- KEGG R10126: (-)-Citronellol + NAD+ <=> (S)-(-)-Citronellal + NADH + H+
- Rhea 60676: (S)-(-)-citronellol + NAD(+) = (S)-(-)-citronellal + NADH + H(+)
- ModelSEED rxn36169 (alcohol dehydrogenase [NAD(P)+]; ALCOHOL-DEHYDROGENASE-NADP+-RXN.c.metaexp.CPD-7980_CPD-7986_NAD_NADH; alcohol dehydrogenase [NAD(P)]; alcohol:NAD(P)+ oxidoreductase; aldehyde reductase (NADPH/NADH); retinal reductase): NAD + (-)-Citronellol = NADH + H+ + (S)-(-)-Citronellal
